Decrease, Glucose pool leads to Decrease, Cell proliferation
Key event relationship 2795, AOP-Wiki
Upstream event: Decrease, Glucose pool
Downstream event: Decrease, Cell proliferation

Part of:
- Uncoupling of oxidative phosphorylation leading to growth inhibition via glucose depletion (AOP 267)